Organism: Homo sapiens

Regulation collected from pathway and interaction resources:
AR (Androgen receptor) regulates transcription of [this gene product] [HTRIdb; PMID 20610535]
hsa-miR-373-3p targets the mRNA of [this gene product] [miRecords; PMID 15685193]

Intercellular roles and location: intracellular, receptor

Target: KDM1B
Identifier: Q8NB78
Protein name: Lysine-specific histone demethylase 2